MNXR175936: RXN-11142.c

Reaction: beta-D-glucose + (20S)-ginsenoside Rh2 = (20S)-ginsenoside Rg3 + H2O
Mass and charge balanced.
Compounds:
- beta-D-glucose (MNXM1364060; chebi:15903), C6H12O6, charge 0, SMILES OC[C@H]1O[C@@H](O)[C@H](O)[C@@H](O)[C@@H]1O
- (20S)-ginsenoside Rh2 (MNXM18064; chebi:77147), C36H62O8, charge 0, SMILES CC(C)=CCC[C@](C)(O)[C@H]1CC[C@]2(C)[C@@H]1[C@H](O)C[C@@H]1[C@@]3(C)CC[C@H](O[C@@H]4O[C@H](CO)[C@@H](O)[C@H](O)[C@H]4O)C(C)(C)[C@@H]3CC[C@]12C
- (20S)-ginsenoside Rg3 (MNXM725959; chebi:67991), C42H72O13, charge 0, SMILES CC(C)=CCC[C@](C)(O)[C@H]1CC[C@]2(C)[C@@H]1[C@H](O)C[C@@H]1[C@@]3(C)CC[C@H](O[C@@H]4O[C@H](CO)[C@@H](O)[C@H](O)[C@H]4O[C@@H]4O[C@H](CO)[C@@H](O)[C@H](O)[C@H]4O)C(C)(C)[C@@H]3CC[C@]12C
- H2O (WATER; mnx:WATER), H2O, charge 0, SMILES [H]O[H]
EC numbers: 2.3.1.-

The same reaction in each source database:
- ModelSEED rxn21431 (RXN-11142.c): H2O + 20(S)-ginsenoside Rg3 = beta-D-Glucose + ginsenoside Rh2
